Organism: Homo sapiens
Source: PhosphoSitePlus kinase-substrate dataset
Notation: residue and position, then seven residues on each side, with modifiable residues in lower case

Substrates (3):
- PTEN (phosphatase and tensin homolog): Y336 NKDkANRyFSPNFKV in PTEN_C2 (in vitro)
- YAP1 (Yes1 associated transcriptional regulator): Y407 sGLsMsSySVPRtPD (in vivo); Y444 QQNRFPDyLEAIPGT (in vivo); Y391 PFLNsGtyHSRDEst (in vivo)
- BRCA1 (BRCA1 DNA repair associated): Y1552 HDLtEtSyLPRQDLE (in vivo and in vitro)

Kinase: FRK (fyn related Src family tyrosine kinase)
